superpathway of allantoin degradation in yeast

Organisms with evidence: Saccharomyces cerevisiae
Source: MetaCyc
The source copy stores no step order; order and directions below are inferred from shared metabolites.

Reaction steps:
1. (S)-(+)-allantoin + H2O => H+ + allantoate (EC 3.5.2.5; ALLANTOINASE-RXN)
   enzyme: allantoinase, gene not recorded
   enzyme: allantoinase [Escherichia coli], encoded by allB (b0512); cofactors: Zn2+, Co2+; inhibited by L-dithiothreitol (competitive), Cu2+; located in cytosol
   enzyme: allantoinase [Saccharomyces cerevisiae], encoded by DAL1 (YIR027C)
   enzyme: allantoinase [Robinia pseudoacacia], encoded by RpALN
   enzyme: allantoinase [Arabidopsis thaliana], encoded by ALN; located in peroxisome
2. H2O + allantoate => (S)-ureidoglycolate + urea (EC 3.5.3.4; ALLANTOICASE-RXN)
   enzyme: allantoicase, gene not recorded; inhibited by Hg2+, Cu2+, (S)-ureidoglycolate (competitive)
   enzyme: allantoicase [Chlamydomonas reinhardtii], encoded by EZY3 (CHLRE_11g482650v5); cofactors: Mn2+; inhibited by glyoxylate (noncompetitive)
   enzyme: allantoicase [Saccharomyces cerevisiae], encoded by DAL2 (YIR029W); activated by urea-1-carboxylate
   enzyme: allantoicase [Pseudomonas aeruginosa], encoded by puuF
3. (S)-ureidoglycolate => urea + glyoxylate (EC 4.3.2.3; UREIDOGLYCOLATE-LYASE-RXN)
   enzyme: ureidoglycolate urea-lyase [Saccharomyces cerevisiae], encoded by DAL3 (YIR032C); located in membrane
   enzyme: ureidoglycolate lyase, gene not recorded (protein ureidoglycolate urea-lyase subunit); cofactors: Mn2+; activated by L-asparagine (allosteric)
   enzyme: ureidoglycolate urea-lyase, gene not recorded; cofactors: Mn2+
   enzyme: ureidoglycolate lyase [Escherichia coli], encoded by allA (b0505); cofactors: Ni2+; located in cytosol
4. ATP + urea + CO2 + H2O => 2 H+ + ADP + phosphate + urea-1-carboxylate (EC 6.3.4.6; UREA-CARBOXYLASE-RXN)
   enzyme: urea carboxylase [Saccharomyces cerevisiae], encoded by DUR1,2 (YBR208C); cofactors: biotin; activated by Mg2+ (allosteric)
   follows step 2
5. urea-1-carboxylate + H2O => 2 carbamate + H+ (RXN-20065)
   enzyme: allophanate hydrolase [Pseudomonas sp. ADP], encoded by atzF (Q936X2)
   enzyme: allophanate hydrolase [Rhizobium leguminosarum], encoded by atzF (Q1M8E8)
   enzyme: allophanate hydrolase [Saccharomyces cerevisiae], encoded by DUR1,2 (YBR208C)
6. carbamate + 2 H+ => CO2 + ammonium (EC 4.2.1.104; RXN0-5222; spontaneous)
   enzyme: cyanase [Ustilago maydis], encoded by cyn1 (UMAG_11378)

Genes (12): allB, DAL1, RpALN, ALN, EZY3, DAL2, puuF, DAL3, allA, DUR1,2, atzF, cyn1

Identifier: ALLANTOINDEG-PWY
Synonyms: ureide degradation
Pathway class: Allantoin Degradation
Sub-pathways: urea degradation I; allantoin degradation to glyoxylate I
Expected taxonomic range: Fungi
References: PMID 6105114, 12062797, 10488154, 10702289, 7899074, 3915539

Summary:
This allantoin degradation pathway, which converts (S)-(+)-allantoin to ammonia and CO2, allows Saccharomyces cerevisiae to use allantoin as a sole nitrogen source. (S)-(+)-allantoin is converted to glyoxylate by the DAL1, DAL2, and DAL3 gene products, which work sequentially to liberate the nitrogen from (S)-(+)-allantoin is the form of two urea molecules [PMID 3915539]. Urea is then degraded to ammonia in a two-step process by urea amidolyase, a multifunctional single enzyme encoded by the DUR1,2 gene. This enzyme was originally thought to be encoded by two tightly-linked genes (hence the name DUR1,2) [PMID 6105114].

The allantoin catabolic pathway genes are regulated by a general signal that responds to the availability of readily utilizable nitrogen sources, and also by pathway-specific induction by (S)-(+)-allantoin or by the intermediate urea-1-carboxylate. These regulatory effects are mediated by cis-acting DNA elements and the trans-acting factors Gln3p, Gat1p, Dal80p, Dal81p, and Dal82p [PMID 10488154, 12062797, 10702289, 7899074].
